SynGO synapse annotation of Picalm
GO-CAM causal activity model. Organism: Rattus norvegicus.
Rationale: In figures 4, 5, and 7 the authors use immunogold electron microscopy to localize CALM in rat synapses. Figure 4 is synapses from CA1 neurone and figure 5 is synapses from cerebellar granule cells on Purkinje neurons. Figure 7 also uses the granule cell synapses. The immunogold labelling localizes to the pre synapse and figure 7 shows a pool on clathrin-coated vesicles. 6/12/2017 Pim - The localization to the presynaptic endocytic zone is inferred from the following information: 1. PICALM has a well established role in clathrin coat assembly during endocytosis in non-neuronal system. 2. Next to the active zone is a (stucturally poorly defined) hotspot of SV endocytosis names the 'presynaptic endocytic zone'. Fig.4K hows localization of PICALM to a corresponding region bordering the AZ. 3. Localization among clathrin-coated SV is observed (Fig.4C,D,...) These data suggest that (at least in part of its function lifecycle) PICALM is localized to the presynaptic endocytic zone membrane.. Experimental description: From results, "Two rats were processed for postembedding immunogold labelling..."

Annotated activities:
1. activity of Picalm [electron microscopy, immunodetection assay: PMID 15558718]
   occurs in: extrinsic component of presynaptic endocytic zone membrane (part of parallel fiber to Purkinje cell synapse) [PMID 15558718]
2. activity of Picalm [electron microscopy, immunodetection assay: PMID 15558718]
   occurs in: extrinsic component of presynaptic endocytic zone membrane (part of Schaffer collateral - CA1 synapse) [PMID 15558718]

Gene products: Picalm